Type: protein
Organism: Homo sapiens

Curated causal relations that act on it:
- Ub:E2 (complex: E2 conjugating enzyme, Ubiquitin) up-regulates the activity of [this protein] by ubiquitination.
  Evidence (PMID 34199813; Homo sapiens): The ubiquitination process is mediated sequentially by three classes of enzymes consisting of a Ub-activating enzyme E1, a Ub-conjugating enzyme E2, and a Ub ligase E3. Ub is first activated by E1 in an adenosine 5′-triphosphate (ATP)-dependent manner t

Regulated entity: DTX3L
Identifier: Q8TDB6
Protein name: E3 ubiquitin-protein ligase DTX3L